# 4-coumaroyl-CoA:spermidine N-(4-coumaroyl)transferase
KEGG reaction R11200

Equation:
2 p-Coumaroyl-CoA + Spermidine <=> 2 CoA + N1,N8-Bis(4-coumaroyl)spermidine

Compounds:
  CoA (C00010, C21H36N7O16P3S)
  p-Coumaroyl-CoA (C00223, C30H42N7O18P3S)
  Spermidine (C00315, C7H19N3)
  N1,N8-Bis(4-coumaroyl)spermidine (C21169, C25H31N3O4)

Substrate-product pairs:
  CoA / p-Coumaroyl-CoA (RC00004)
  Spermidine / N1,N8-Bis(4-coumaroyl)spermidine (RC03386)

Enzymes:
  spermidine dicoumaroyl transferase (EC 2.3.1.249)

Cross-references:
  RHEA: 45183
